Coumarins as Tool Compounds to Aid the Discovery of Selective Function Modulators of Steroid Hormone Binding Proteins
Coumarins as Tool Compounds to Aid the Discovery of Selective Function Modulators of Steroid Hormone Binding Proteins. Sanna Niinivehmas, et al. Molecules. 2021 Sep;26(17):5142. PMC8433903, F2

Steroid synthesis pathway.
